Organism: Escherichia coli K-12
Assembly: Heterohexamer

Components:
1. magnesium(2+) (CHEBI:18420), 1 copy
2. zinc(2+) (CHEBI:29105), 2 copies
3. rpoD (RNA polymerase sigma factor RpoD, UniProt P00579), 1 copy
4. rpoA (DNA-directed RNA polymerase subunit alpha, UniProt P0A7Z4), 2 copies
5. rpoZ (DNA-directed RNA polymerase subunit omega, UniProt P0A800), 1 copy
6. rpoC (DNA-directed RNA polymerase subunit beta', UniProt P0A8T7), 1 copy
7. rpoB (DNA-directed RNA polymerase subunit beta, UniProt P0A8V2), 1 copy

EC: 2.7.7.6
Rhea reactions: RHEA:21248
PDB structures: 4ZH3, 4ZH4, 4ZH2, 6c9y, 4JK1
EMDB maps: EMD-7438
Evidence: physical interaction evidence used in manual assertion (ECO:0000353); intact:EBI-22113905
References: PMID 30109846

Complex: DNA-directed RNA polymerase holoenzyme complex, Sigma70 variant
Complex Portal accession: CPX-4881
Also called: DNA-directed RNA polymerase holoenzyme complex, SigmaD variant

Catalyzes the transcription of RNA from an DNA template by acting as a nucleotidyl transferase that polymerizes ribonucleotides at the 3-prime end of an RNA transcript. Five subunits, rpoA/alpha, rpoB/beta, rpoC/beta-prime and rpoZ/omega form the catalytic core. To initiate promoter specific DNA transcription, the core enzyme has to bind a sigma factor, which helps to direct the polymerase to specific promoters. rpoD/Sigma70 is the primary or housekeeping sigma factor which preferentially transcribes genes associated with fast growth such as ribosomal operons. rpoD is composed of four domains: region 1.1, regions 1.2-2.4, regions 3.0-3.2 and regions 4.1-4.2 which bind to promoter DNA as part of the holoenzyme; domains 2, 3 and 4 recognize the promoter DNA sequences of -10, extended -10, and -35, respectively.

Properties: The RNAP holoenzyme structure resembles a crab claw with two pincers that generating a cleft for template DNA entry into the enzyme active site, located at the bottom of the cleft. The rpoC subunit forms one pincer, the clamp, and the rpoB subunit forms the other pincer. The clamp changes its position by moving between open and closed states. The formation of the rpoA dimer is the first step in RNAP biogenesis and it acts as a scaffold for assembling the two largest subunits rpoB and rpoC. One of the rpoA subunits binds only to the rpoB subunit while the second rpoA subunit largely contacts the rpoC subunit but also makes minor contacts with the rpoB subunit. The rpoZ subunit is the last component to assemble into the core complex and and binds mainly to the rpoC subunit. The enzyme active site is formed by two double-psi beta-barrel domains, one from each of the rpoB and rpoC subunits.

Gene Ontology: DNA-templated transcription, initiation (GO:0006352); regulation of DNA-templated transcription, initiation (GO:2000142); cytosolic DNA-directed RNA polymerase complex (GO:0000345); DNA binding (GO:0003677); DNA-directed 5'-3' RNA polymerase activity (GO:0003899)